Curated chemical-gene interactions, Comparative Toxicogenomics Database
Organism: Alligator mississippiensis

The compound results in increased activity of protein:
- ESR1, ESR2 (PMID 31486105)

Effects on cell and tissue processes:
- the compound affects hatching (PMID 31486105)
- the compound affects regulation of multicellular organism growth (PMID 31486105)

Compound: corexit 9500 (MeSH C470995)
